# phosphonopyruvate hydrolase
KEGG ortholog K19669
Symbol: pphA
EC: 3.11.1.3

## Reactions catalysed
* 3-Phosphonopyruvate + H2O <=> Pyruvate + Orthophosphate (R08200)

## Pathways
* Phosphonate and phosphinate metabolism (map00440)
* Metabolic pathways (map01100)

## Functional classification
* Enzymes > 3. Hydrolases > 3.11  Acting on carbon-phosphorus bonds > 3.11.1  Acting on carbon-phosphorus bonds (only sub-subclass identified to date) > 3.11.1.3  phosphonopyruvate hydrolase

## Cross-references
* GO: 0033978

## References
* Kulakova AN et al. The purification and characterization of phosphonopyruvate hydrolase, a novel carbon-phosphorus bond cleavage enzyme from Variovorax sp Pal2. J Biol Chem 278:23426-31 (2003) doi:10.1074/jbc.M301871200
